Organism: Arabidopsis thaliana
Source: PlantGSEA

Genes (114):
- AT5G36920 (uncharacterized protein)
- AT4G15610 (Uncharacterized protein family (UPF0497))
- ATR2 (P450 reductase 2)
- NADK1 (NAD kinase 1)
- AT4G18670 (Leucine-rich repeat (LRR) family protein)
- IQD23 (IQ-domain 23)
- AT2G22880 (VQ motif-containing protein)
- AT1G11820 (O-Glycosyl hydrolases family 17 protein)
- GPX2 (glutathione peroxidase 2)
- CSY1 (citrate synthase 1)
- AT1G78860 (D-mannose binding lectin protein with Apple-like carbohydrate-binding domain-containing protein)
- ACX6 (acyl-CoA oxidase 6)
- AT5G38130 (HXXXD-type acyl-transferase family protein)
- AT5G42350 (Galactose oxidase/kelch repeat superfamily protein)
- AT5G19440 (NAD(P)-binding Rossmann-fold superfamily protein)
- PYD1 (pyrimidine 1)
- 4CL2 (4-coumarate:CoA ligase 2)
- AT1G61660 (basic helix-loop-helix (bHLH) DNA-binding superfamily protein)
- HIR2 (SPFH/Band 7/PHB domain-containing membrane-associated protein family)
- MYB55 (myb domain protein 55)
- AT1G44940 (uncharacterized protein)
- OFP4 (ovate family protein 4)
- OSM34 (osmotin 34)
- AT3G61950 (basic helix-loop-helix (bHLH) DNA-binding superfamily protein)
- PARG2 (poly(ADP-ribose) glycohydrolase 2)
- COBL1 (COBRA-like protein 1 precursor)
- AT1G34510 (Peroxidase superfamily protein)
- HRGP1 (hydroxyproline-rich glycoprotein)
- XTH24 (xyloglucan endotransglucosylase/hydrolase 24)
- AT3G03960 (TCP-1/cpn60 chaperonin family protein)
- AT5G59616 (Interleukin-1 receptor-associated kinase 4 protein)
- AT3G01570 (Oleosin family protein)
- AT2G32820 (Transcription elongation factor (TFIIS) family protein)
- AT1G55450 (S-adenosyl-L-methionine-dependent methyltransferases superfamily protein)
- MYB63 (myb domain protein 63)
- AT5G24760 (GroES-like zinc-binding dehydrogenase family protein)
- AT4G15390 (HXXXD-type acyl-transferase family protein)
- AT1G13990 (plant/protein)
- GATA13 (GATA transcription factor 13)
- ABCG34 (pleiotropic drug resistance 6)
- AT4G38980 (uncharacterized protein)
- NHL3 (NDR1/HIN1-like 3)
- AT3G29970 (B12D protein)
- CYP76C6 (cytochrome P450, family 76, subfamily C, polypeptide 6)
- EMB1144 (chorismate synthase, putative / 5-enolpyruvylshikimate-3-phosphate phospholyase)
- AT2G42140 (VQ motif-containing protein)
- AT1G60730 (NAD(P)-linked oxidoreductase superfamily protein)
- AQI (Peptidase M20/M25/M40 family protein)
- AT3G50590 (Transducin/WD40 repeat-like superfamily protein)
- AT4G33870 (Peroxidase superfamily protein)
- AT2G22890 (Kua-ubiquitin conjugating enzyme hybrid localization domain-containing protein)
- GPX6 (glutathione peroxidase 6)
- MYB7 (myb domain protein 7)
- AT5G59230 (transcription factor-like protein)
- HA2 (H[+]-ATPase 2)
- SUS4 (sucrose synthase 4)
- PAP12 (purple acid phosphatase 12)
- YLS2 (Calcium-dependent phosphotriesterase superfamily protein)
- AT4G08410 (Proline-rich extensin-like family protein)
- AO1
- ASP4 (aspartate aminotransferase 4)
- AT4G02760 (RNI-like superfamily protein)
- BCB (blue-copper-binding protein)
- AT3G54580 (Proline-rich extensin-like family protein)
- AT5G64120 (Peroxidase superfamily protein)
- AT3G58890 (RNI-like superfamily protein)
- LHT1 (lysine histidine transporter 1)
- AT5G39580 (Peroxidase superfamily protein)
- GSTU19 (glutathione S-transferase TAU 19)
- AT5G36925 (uncharacterized protein)
- C4H (cinnamate-4-hydroxylase)
- CCoAOMT1 (S-adenosyl-L-methionine-dependent methyltransferases superfamily protein)
- PP2-B14 (phloem protein 2-B14)
- AT4G38540 (FAD/NAD(P)-binding oxidoreductase family protein)
- AT1G48640 (Transmembrane amino acid transporter family protein)
- CER1 (Fatty acid hydroxylase superfamily)
- AT2G44370 (Cysteine/Histidine-rich C1 domain family protein)
- PLA2A (phospholipase A 2A)
- ALDH2B4 (aldehyde dehydrogenase 2B4)
- PRR1 (pinoresinol reductase 1)
- AT1G60680 (NAD(P)-linked oxidoreductase superfamily protein)
- NRT1:2 (nitrate transporter 1:2)
- AT1G69570 (Dof-type zinc finger DNA-binding family protein)
- AT2G43120 (RmlC-like cupins superfamily protein)
- PCR2 (PLANT CADMIUM RESISTANCE 2)
- AT1G06030 (pfkB-like carbohydrate kinase family protein)
- TI1 (trypsin inhibitor protein 1)
- NIT3 (nitrilase 3)
- AT4G26220 (S-adenosyl-L-methionine-dependent methyltransferases superfamily protein)
- GSTF7 (glutathione S-transferase 7)
- CYCJ18 (cyclin J18)
- AT1G52200 (PLAC8 family protein)
- MS2 (methionine synthase 2)
- ACX2 (acyl-CoA oxidase 2)
- Kin3 (Protein kinase superfamily protein)
- AT1G65295 (ubiquitin carboxyl-terminal hydrolase)
- SHV3 (PLC-like phosphodiesterase family protein)
- FRS2 (FAR1-related sequence 2)
- bZIP6 (basic leucine-zipper 6)
- AT5G18900 (2-oxoglutarate (2OG) and Fe(II)-dependent oxygenase superfamily protein)
- AT5G38900 (Thioredoxin superfamily protein)
- AT1G51810 (Leucine-rich repeat protein kinase family protein)
- LEA (dehydrin LEA)
- WUS (Homeodomain-like superfamily protein)
- ELF5A-3 (eukaryotic elongation factor 5A-3)
- AT3G44780 (Cysteine proteinases superfamily protein)
- AT3G46270 (receptor protein kinase-like protein)
- AT5G01210 (HXXXD-type acyl-transferase family protein)
- TRA2 (Aldolase-type TIM barrel family protein)
- ATBFRUCT1 (Glycosyl hydrolases family 32 protein)
- AT1G22410 (Class-II DAHP synthetase family protein)
- AT4G19360 (SCD6 protein-like protein)
- AT5G12970 (Calcium-dependent lipid-binding (CaLB domain) plant phosphoribosyltransferase family protein)
- AT1G78780 (pathogenesis-related family protein)

Arabidopsis genes upregulated 48 h after inoculation with Agrobacterium tumefaciens (Table2 PubmedID:16776300)

Gene set: DITT_48H_INOCULATION-WITH-TUMEFACIENS_UP
The pathogen Agrobacterium tumefaciens infects a broad range of plants, introducing the T-DNA into their genome. Contrary to all known bacterial phytopathogens, A. tumefaciens lacks the hypersensitive response-inducing hrp genes, although it introduces numerous proteins into the plant cell through a type IV secretion system. To understand the timing and extent of the plant transcriptional response to this unusual pathogen, we used an Arabidopsis 26,000-gene oligonucleotide microarray. We inoculated Arabidopsis cell cultures with an oncogenic Agrobacterium strain and analyzed four biological replicates to identify two robust sets of regulated genes, one induced and the other suppressed. In both cases, the response was distinct at 48 h after infection, but not at 24 h or earlier. The induced set includes genes encoding known defense proteins, and the repressed set is enriched with genes characteristic of cell proliferation even though a growth arrest was not visible in the inoculated cultures. The analysis of the repressed genes revealed that the conserved upstream regulatory elements Frankiebox (also known as ¡°site II¡± ) and Telobox are associated with the suppression of gene expression. The regulated gene sets should be useful in dissecting the signaling pathways in this plant-pathogen interaction
Authors: Liming Lai and Xijin Ge
Collection: Literature
